A KEGG ortholog group

## Functional classification
* KEGG Orthology (KO) > Brite Hierarchies > Protein families: genetic information processing > Transcription factors
* Transcription factors > Eukaryotic type > Helix-turn-helix > Tryptophan clusters Myb, Myb-like factors

Name of this ortholog: Adh transcription factor 1
KEGG ortholog K09427
Symbol: ADF1

## Genes in model organisms
* Drosophila melanogaster (fruit fly): Adf1

## References
* England BP et al. Purified Drosophila transcription factor, Adh distal factor-1 (Adf-1), binds to sites in several Drosophila promoters and activates transcription. J Biol Chem 265:5086-94 (1990) PMID:2318884
